Drug: Ethylphenacemide (JAN)
KEGG drug D01190
Also called: Pheneturide (INN)

Properties
Formula: C11H14N2O2
Exact mass: 206.1055
Mol weight: 206.2411

Efficacy
Anticonvulsant

Interactions
Drug interaction

Classification
Anatomical Therapeutic Chemical (ATC) classification > N NERVOUS SYSTEM > N03 ANTIEPILEPTICS > N03A ANTIEPILEPTICS > N03AX Other antiepileptics > N03AX13 Pheneturide

Comment
Phenylacetylurea derivative
Same as: C12590
ATC code: N03AX13

Cross-references
CAS: 90-49-3
PubChem: 7848253
ChEBI: 31989
LigandBox: D01190
NIKKAJI: J4.320F
